MNXR202790: reaction in the MetaNetX namespace

Reaction: 9-hydroxy-octadecanoate (MNXM104659) + a 1,2-diacyl-sn-glycerol (MNXM1108364) = 9-(acyloxy)-octadecanoate (MNXM1561309) + a 2-acylglycerol (MNXM734332)
Not balanced or not checked.

The same reaction in each source database:
- Rhea 77995: 9-hydroxy-octadecanoate + a 1,2-diacyl-sn-glycerol = 9-(acyloxy)-octadecanoate + a 2-acylglycerol
